Nucleotide Salvage Pathway in Shigella flexneri 2a str. 301
Subsystem of iSF_1195, a genome-scale metabolic model of Shigella flexneri 2a str. 301. It holds 136 reactions and 74 genes.

1. 2',3'-cyclic-nucleotide phosphodiesterase (GMP) (periplasm) (23PDE9pp), EC 3.1.4.16
   2',3'-Cyclic GMP + H2O -> Guanosine 3 phosphate + H+  (periplasm)
   Genes: cpdB [SF4273]

2. 3'-nucleotidase (GMP) (periplasm) (3NTD9pp), EC 3.1.3.6
   Guanosine 3 phosphate + H2O -> Guanosine + Phosphate  (periplasm)
   Genes: cpdB [SF4273]

3. 2',3'-cyclic-nucleotide phosphodiesterase (UMP) (periplasm) (23PDE2pp), EC 3.1.4.16
   2',3'-Cyclic UMP + H2O -> 3 UMP + H+  (periplasm)
   Genes: cpdB [SF4273]

4. 3'-nucleotidase (UMP) (periplasm) (3NTD2pp), EC 3.1.3.6
   3 UMP + H2O -> Phosphate + Uridine  (periplasm)
   Genes: cpdB [SF4273]

5. 2',3'-cyclic-nucleotide phosphodiesterase (CMP) (periplasm) (23PDE4pp), EC 3.1.4.16
   2',3'-Cyclic CMP + H2O -> 3 CMP + H+  (periplasm)
   Genes: cpdB [SF4273]

6. 3'-nucleotidase (CMP) (periplasm) (3NTD4pp), EC 3.1.3.6
   3 CMP + H2O -> Cytidine + Phosphate  (periplasm)
   Genes: cpdB [SF4273]

7. 2',3'-cyclic-nucleotide phosphodiesterase (AMP) (periplasm) (23PDE7pp), EC 3.1.4.16
   2',3'-Cyclic AMP + H2O -> 3 AMP + H+  (periplasm)
   Genes: cpdB [SF4273]

8. 3'-nucleotidase (AMP) (periplasm) (3NTD7pp), EC 3.1.3.6
   3 AMP + H2O -> Adenosine + Phosphate  (periplasm)
   Genes: cpdB [SF4273]

9. Adenylate kinase (ADK1), EC 2.7.4.3
   AMP + ATP <-> 2 ADP  (cytosol)
   Genes: adk [SF0419]

10. Adentylate kinase (GTP) (ADK3), EC 2.7.4.10, 2.7.4.4
   AMP + GTP <-> ADP + GDP  (cytosol)
   Genes: adk [SF0419]

11. Adenylate cyclase (ADNCYC), EC 4.6.1.1
   ATP -> CAMP + Diphosphate  (cytosol)
   Genes: cyaA [SF3878]

12. 3',5'-cyclic-nucleotide phosphodiesterase (PDE1), EC 3.1.4.53, 3.1.4.17
   CAMP + H2O -> AMP + H+  (cytosol)
   Genes: dosP

13. ADPribose diphosphatase (ADPRDP), EC 3.6.1.13
   ADPribose + H2O -> AMP + 2 H+ + Alpha-D-Ribose 5-phosphate  (cytosol)
   Genes: nudE [SF3415] or nudF [SF3074]

14. AMP nucleosidase (AMPN), EC 3.2.2.4
   AMP + H2O -> Adenine + Alpha-D-Ribose 5-phosphate  (cytosol)
   Genes: amn [SF2053]

15. Adenine deaminase (ADD), EC 3.5.4.2
   Adenine + H2O + H+ -> Hypoxanthine + Ammonium  (cytosol)
   Genes: yicP [SF3796]

16. Hypoxanthine dehydrogenase (HXAND), EC 1.17.1.4
   H2O + Hypoxanthine + Nicotinamide adenine dinucleotide -> H+ + Nicotinamide adenine dinucleotide - reduced + Xanthine  (cytosol)
   Genes: SF2868 and ygeT [SF2869] and SF2870

17. Xanthine phosphoribosyltransferase (XPPT), EC 2.4.2.8, 2.4.2.22
   5-Phospho-alpha-D-ribose 1-diphosphate + Xanthine -> Diphosphate + Xanthosine 5'-phosphate  (cytosol)
   Genes: gpt [SF0286]

18. 5'-nucleotidase (XMP) (NTD10), EC 3.1.3.5
   H2O + Xanthosine 5'-phosphate -> Phosphate + Xanthosine  (cytosol)
   Genes: surE [SF2767]

19. Xanthosine hydrolase (XTSNH), EC 3.2.2.1
   H2O + Xanthosine -> D-Ribose + Xanthine  (cytosol)
   Genes: yaaF [SF0027]

20. Xanthine dehydrogenase (XAND), EC 1.17.1.4
   H2O + Nicotinamide adenine dinucleotide + Xanthine -> H+ + Nicotinamide adenine dinucleotide - reduced + Urate  (cytosol)
   Genes: SF2868 and ygeT [SF2869] and SF2870

21. Purine-nucleoside phosphorylase (Xanthosine) (PUNP7), EC 2.4.2.1, 2.4.2.-
   Phosphate + Xanthosine <-> Alpha-D-Ribose 1-phosphate + Xanthine  (cytosol)
   Genes: xapA

22. Purine-nucleoside phosphorylase (Adenosine) (PUNP1), EC 2.4.2.1
   Adenosine + Phosphate <-> Adenine + Alpha-D-Ribose 1-phosphate  (cytosol)
   Genes: deoD [SF4416]

23. Adenine phosphoribosyltransferase (ADPT), EC 2.4.2.8, 2.4.2.7
   Adenine + 5-Phospho-alpha-D-ribose 1-diphosphate -> AMP + Diphosphate  (cytosol)
   Genes: apt [SF0414]

24. Purine-nucleoside phosphorylase (Deoxyadenosine) (PUNP2), EC 2.4.2.1
   Deoxyadenosine + Phosphate <-> 2-Deoxy-D-ribose 1-phosphate + Adenine  (cytosol)
   Genes: deoD [SF4416]

25. Deoxyuridine phosphorylase (DURIPP), EC 2.4.2.3, 2.4.2.1, 2.4.2.4, 2.4.2.2
   Deoxyuridine + Phosphate <-> 2-Deoxy-D-ribose 1-phosphate + Uracil  (cytosol)
   Genes: deoA [SF4414] or deoD [SF4416]

26. Purine-nucleoside phosphorylase (Deoxyguanosine) (PUNP4), EC 2.4.2.1, 2.4.2.4
   Deoxyguanosine + Phosphate <-> 2-Deoxy-D-ribose 1-phosphate + Guanine  (cytosol)
   Genes: deoD [SF4416]

27. Purine-nucleoside phosphorylase (Deoxyinosine) (PUNP6), EC 2.4.2.1, 2.4.2.4
   Deoxyinosine + Phosphate <-> 2-Deoxy-D-ribose 1-phosphate + Hypoxanthine  (cytosol)
   Genes: deoD [SF4416]

28. Thymidine phosphorylase (TMDPP), EC 2.4.2.4, 2.4.2.2
   Phosphate + Thymidine <-> 2-Deoxy-D-ribose 1-phosphate + Thymine  (cytosol)
   Genes: deoA [SF4414]

29. Hypoxanthine phosphoribosyltransferase (Hypoxanthine) (HXPRT), EC 2.4.2.8
   Hypoxanthine + 5-Phospho-alpha-D-ribose 1-diphosphate -> IMP + Diphosphate  (cytosol)
   Genes: gpt [SF0286] or hpt [SF0122]

30. 5'-nucleotidase (IMP) (NTD11), EC 3.1.3.5, 3.1.3.99
   H2O + IMP -> Inosine + Phosphate  (cytosol)
   Genes: surE [SF2767]

31. Inosine hydrolase (INSH), EC 3.2.2.8, 3.2.2.2, 3.2.2.1
   H2O + Inosine -> Hypoxanthine + D-Ribose  (cytosol)
   Genes: yaaF [SF0027]

32. Purine-nucleoside phosphorylase (Inosine) (PUNP5), EC 2.4.2.15, 2.4.2.1
   Inosine + Phosphate <-> Hypoxanthine + Alpha-D-Ribose 1-phosphate  (cytosol)
   Genes: deoD [SF4416]

33. Purine-nucleoside phosphorylase (Guanosine) (PUNP3), EC 2.4.2.15, 2.4.2.1
   Guanosine + Phosphate <-> Guanine + Alpha-D-Ribose 1-phosphate  (cytosol)
   Genes: deoD [SF4416]

34. Guanine phosphoribosyltransferase (GUAPRT), EC 2.4.2.8, 2.4.2.7, 2.4.2.22
   Guanine + 5-Phospho-alpha-D-ribose 1-diphosphate -> GMP + Diphosphate  (cytosol)
   Genes: gpt [SF0286] or hpt [SF0122]

35. Guanylate kinase (GMP:ATP) (GK1), EC 2.7.4.8
   ATP + GMP <-> ADP + GDP  (cytosol)
   Genes: gmk [SF3688]

36. 5'-nucleotidase (GMP) (NTD9), EC 3.1.3.5
   GMP + H2O -> Guanosine + Phosphate  (cytosol)
   Genes: surE [SF2767]

37. Guanosine kinase (GSNK), EC 2.7.1.73
   ATP + Guanosine -> ADP + GMP + H+  (cytosol)
   Genes: gsk [SF0422]

38. Pyrimidine-nucleoside phosphorylase (uracil) (PYNP2r), EC 2.4.2.3, 2.4.2.2
   Phosphate + Uridine <-> Alpha-D-Ribose 1-phosphate + Uracil  (cytosol)
   Genes: udp [SF3909]

39. Dihydrouracil dehydrogenase (NAD) (DURADx), EC 1.3.1.1
   5,6-dihydrouracil + Nicotinamide adenine dinucleotide <-> H+ + Nicotinamide adenine dinucleotide - reduced + Uracil  (cytosol)
   Genes: preA and SF2231

40. Pyrimidine oxygenase (PYROX)
   H+ + Nicotinamide adenine dinucleotide - reduced + O2 + Uracil -> Nicotinamide adenine dinucleotide + Ureidoacrylate peracid  (cytosol)
   Genes: SF1015 and SF1010

41. Peroxyureidoacrylate hydrolase (URACPAH), EC 3.5.1.110
   H2O + Ureidoacrylate peracid -> Carbamate + H+ + Peroxyaminoacrylate  (cytosol)
   Genes: SF1014

42. Carbamate deaminase (CBMD), EC 4.2.1.104, 3.5.1.110
   Carbamate + 2 H+ -> CO2 + Ammonium  (cytosol)
   Genes: none (spontaneous)

43. Peroxyaminoacrylate reductase (POAACR)
   Nicotinamide adenine dinucleotide - reduced + Peroxyaminoacrylate -> 3-Aminoacrylate + H2O + Nicotinamide adenine dinucleotide  (cytosol)
   Genes: SF1013

44. 3-aminoacrylate hydrolase (3AMACHYD), EC 3.5.1.-
   3-Aminoacrylate + H2O + H+ -> Malonate semialdehyde + Ammonium  (cytosol)
   Genes: SF1012

45. Malonic semialdehyde reductase (MSAR), EC 1.1.1.298, 1.1.1.-
   H+ + Malonate semialdehyde + Nicotinamide adenine dinucleotide phosphate - reduced -> 3-Hydroxypropanoate + Nicotinamide adenine dinucleotide phosphate  (cytosol)
   Genes: SF1011 or ydfG [SF1556]

46. Uracil phosphoribosyltransferase (UPPRT), EC 2.4.2.9
   5-Phospho-alpha-D-ribose 1-diphosphate + Uracil -> Diphosphate + UMP  (cytosol)
   Genes: upp [SF2542]

47. 5'-nucleotidase (UMP) (NTD2), EC 3.1.3.5
   H2O + UMP -> Phosphate + Uridine  (cytosol)
   Genes: surE [SF2767] or yjjG [SF4405]

48. Uridine kinase (GTP:Uridine) (URIK2), EC 2.7.1.48
   GTP + Uridine -> GDP + H+ + UMP  (cytosol)
   Genes: udk [SF2130]

49. UMP kinase (UMPK), EC 2.7.4.4, 2.7.4.22, 2.7.4.14
   ATP + UMP <-> ADP + UDP  (cytosol)
   Genes: cmk [SF0906] or pyrH [SF0161]

50. Insosine kinase (INSK), EC 2.7.1.73
   ATP + Inosine -> ADP + H+ + IMP  (cytosol)
   Genes: gsk [SF0422]

51. Ap4A synthetase (AP4AS), EC 2.7.7
   2 ATP + H+ -> P1,P4-Bis(5'-adenosyl) tetraphosphate + Diphosphate  (cytosol)
   Genes: lysS [SF2876]

52. Ap4A hydrolase (AP4AH), EC 3.6.1.41
   P1,P4-Bis(5'-adenosyl) tetraphosphate + H2O -> 2 ADP + 2 H+  (cytosol)
   Genes: apaH [SF0046]

53. Ap5A hydrolase (AP5AH), EC 3.6.1.61
   P1,P5-Bis(5'-adenosyl) pentaphosphate + H2O -> ADP + ATP + 2 H+  (cytosol)
   Genes: apaH [SF0046]

54. ATP amine hydrolysis (spontaneous) (ATPHs), EC 3.5.4.17, 3.5.4.18
   ATP + H2O + H+ -> ITP + Ammonium  (cytosol)
   Genes: none (spontaneous)

55. Adentylate kinase (ITP) (ADK4)
   AMP + ITP <-> ADP + IDP  (cytosol)
   Genes: adk [SF0419]

56. Nucleoside-triphosphatase (ITP) (NTP10), EC 3.6.1.5
   H2O + ITP -> H+ + IDP + Phosphate  (cytosol)
   Genes: yjeQ [SF4320]

57. Nucleoside triphosphate pyrophosphorylase (itp) (NTPP9), EC 3.6.1.8, 3.6.1.-, 3.6.1.9
   H2O + ITP -> H+ + IMP + Diphosphate  (cytosol)
   Genes: yggV [SF2945]

58. CMP nucleosidase (CMPN), EC 3.2.2.10
   CMP + H2O -> Cytosine + Alpha-D-Ribose 5-phosphate  (cytosol)

59. Cytidylate kinase (CMP) (CYTK1), EC 2.7.4.25, 2.7.4.14
   ATP + CMP <-> ADP + CDP  (cytosol)
   Genes: cmk [SF0906]

60. Nucleoside-diphosphate kinase (ATP:CDP) (NDPK3), EC 2.7.4.6
   ATP + CDP <-> ADP + CTP  (cytosol)
   Genes: ndk [SF2564] or adk [SF0419]

61. Nucleoside-triphosphatase (CTP) (NTP5), EC 3.6.1.5, 3.6.1.15
   CTP + H2O -> CDP + H+ + Phosphate  (cytosol)
   Genes: yjeQ [SF4320]

62. Ribonucleoside-diphosphate reductase (CDP) (RNDR3), EC 1.17.4.1
   CDP + Reduced thioredoxin -> DCDP + H2O + Oxidized thioredoxin  (cytosol)
   Genes: ((nrdA [SF2316] and nrdB [SF2317]) and trxA [SF3854]) or ((nrdA [SF2316] and nrdB [SF2317]) and trxC [SF2644])

63. Cytidylate kinase (dCMP) (CYTK2), EC 2.7.4.13, 2.7.4.14, 2.7.4.25
   ATP + DCMP <-> ADP + DCDP  (cytosol)
   Genes: cmk [SF0906]

64. Nucleoside-diphosphate kinase (ATP:dCDP) (NDPK7), EC 2.7.4.6
   ATP + DCDP <-> ADP + DCTP  (cytosol)
   Genes: adk [SF0419] or ndk [SF2564]

65. DCTP deaminase (DCTPD), EC 3.5.4.13
   DCTP + H2O + H+ -> DUTP + Ammonium  (cytosol)
   Genes: dcd [SF2129]

66. DUTP diphosphatase (DUTPDP), EC 3.6.1.-, 3.6.1.23, 3.6.1.9
   DUTP + H2O -> DUMP + H+ + Diphosphate  (cytosol)
   Genes: dut [SF3679] or yfaO [SF2330]

67. 5'-nucleotidase (dUMP) (NTD1), EC 3.1.3.5, 3.1.3.89
   DUMP + H2O -> Deoxyuridine + Phosphate  (cytosol)
   Genes: SF2367 or surE [SF2767] or yjjG [SF4405]

68. Deoxyuridine kinase (ATP:Deoxyuridine) (DURIK1), EC 2.7.1.145, 2.7.1.21
   ATP + Deoxyuridine -> ADP + DUMP + H+  (cytosol)
   Genes: tdk [SF1238]

69. Thymidylate synthase (TMDS), EC 2.1.1.45
   DUMP + 5,10-Methylenetetrahydrofolate -> 7,8-Dihydrofolate + DTMP  (cytosol)
   Genes: thyA [SF2837]

70. DTMP kinase (DTMPK), EC 2.7.4.13, 2.7.4.12, 2.7.4.9
   ATP + DTMP <-> ADP + DTDP  (cytosol)
   Genes: tmk [SF1102]

71. Nucleoside-diphosphate kinase (ATP:dTDP) (NDPK4), EC 2.7.4.6
   ATP + DTDP <-> ADP + DTTP  (cytosol)
   Genes: adk [SF0419] or ndk [SF2564]

72. Nucleoside triphosphate pyrophosphorylase (dttp) (NTPP7), EC 3.6.1.19, 3.6.1.9
   DTTP + H2O -> DTMP + H+ + Diphosphate  (cytosol)
   Genes: mazG [SF2796] or yfaO [SF2330]

73. 5'-nucleotidase (dTMP) (NTD5), EC 3.1.3.35, 3.1.3.89, 3.1.3.5
   DTMP + H2O -> Phosphate + Thymidine  (cytosol)
   Genes: SF2367 or surE [SF2767] or yjjG [SF4405]

74. Thymidine kinase (ATP:thymidine) (TMDK1), EC 2.7.1.145, 2.7.1.21
   ATP + Thymidine -> ADP + DTMP + H+  (cytosol)
   Genes: tdk [SF1238]

75. Uridylate kinase (dUMP) (URIDK2r), EC 2.7.4.13, 2.7.4.4, 2.7.4.9
   ATP + DUMP <-> ADP + DUDP  (cytosol)
   Genes: pyrH [SF0161]

76. Nucleoside-diphosphate kinase (ATP:dUDP) (NDPK6), EC 2.7.4.6
   ATP + DUDP <-> ADP + DUTP  (cytosol)
   Genes: ndk [SF2564] or adk [SF0419]

77. Nucleoside triphosphate pyrophosphorylase (dctp) (NTPP3), EC 3.6.1.9, 3.6.1.12, 3.6.1.65
   DCTP + H2O -> DCMP + H+ + Diphosphate  (cytosol)
   Genes: mazG [SF2796] or yfaO [SF2330] or SF1466

78. 5'-nucleotidase (dCMP) (NTD3), EC 3.1.3.5, 3.1.3.89
   DCMP + H2O -> Deoxycytidine + Phosphate  (cytosol)
   Genes: surE [SF2767] or SF2367

79. Deoxycytidine deaminase (DCYTD), EC 3.5.4.5
   Deoxycytidine + H2O + H+ -> Deoxyuridine + Ammonium  (cytosol)
   Genes: cdd [SF2228]

80. Ribonucleoside-diphosphate reductase (CDP) (glutaredoxin) (RNDR3b)
   CDP + Glutaredoxin (reduced) -> DCDP + Glutaredoxin (oxidized) + H2O  (cytosol)
   Genes: (grxA [SF0802] and (nrdE [SF2703] and nrdF [SF2704])) or (grxC [SF3649] and (nrdE [SF2703] and nrdF [SF2704])) or (ydhD [SF1682] and (nrdE [SF2703] and nrdF [SF2704])) or (grxB [SF1070] and (nrdE [SF2703] and nrdF [SF2704]))

81. Nucleoside triphosphate pyrophosphorylase (ctp) (NTPP4), EC 3.6.1.8, 3.6.1.9, 3.6.1.65
   CTP + H2O -> CMP + H+ + Diphosphate  (cytosol)
   Genes: SF1466 or mazG [SF2796]

82. Ribonucleoside-triphosphate reductase (CTP) (flavodoxin) (RNTR3c2)
   CTP + 2 Flavodoxin reduced + 2 H+ -> DCTP + 2 Flavodoxin semi oxidized + H2O  (cytosol)
   Genes: (fldA [SF0609] and fpr [SF4002] and nrdD [SF4252] and nrdG [SF4253]) or (fldB [SF2881] and fpr [SF4002] and nrdD [SF4252] and nrdG [SF4253]) or (fldA [SF0609] and nrdD [SF4252]) or (fldB [SF2881] and nrdD [SF4252])

83. Gp4G hydrolase (GP4GH)
   P1,P4-Bis(5'-guanosyl) tetraphosphate + H2O -> 2 GDP + 2 H+  (cytosol)
   Genes: apaH [SF0046]

84. GTP amine hydrolysis (spontaneous) (GTPHs)
   GTP + H2O + H+ -> Ammonium + XTP  (cytosol)
   Genes: none (spontaneous)

85. Nucleoside triphosphate pyrophosphorylase (xtp) (NTPP11), EC 3.6.1.66, 3.6.1.-
   H2O + XTP -> H+ + Diphosphate + Xanthosine 5'-phosphate  (cytosol)
   Genes: yggV [SF2945]

86. Guanylate cyclase (GUACYC), EC 4.6.1.2, 4.6.1.1
   GTP -> 3',5'-Cyclic GMP + Diphosphate  (cytosol)

87. 3',5'-cyclic-nucleotide phosphodiesterase (PDE4), EC 3.1.4.35, 3.1.4.17
   3',5'-Cyclic GMP + H2O -> GMP + H+  (cytosol)
   Genes: dosP

88. Nucleoside-diphosphate kinase (ATP:GDP) (NDPK1), EC 2.7.4.6
   ATP + GDP <-> ADP + GTP  (cytosol)
   Genes: adk [SF0419] or ndk [SF2564]

89. Nucleoside-diphosphate kinase (ATP:UDP) (NDPK2), EC 2.7.4.6
   ATP + UDP <-> ADP + UTP  (cytosol)
   Genes: adk [SF0419] or ndk [SF2564]

90. Nucleoside triphosphate pyrophosphorylase (utp) (NTPP8), EC 3.6.1.8, 3.6.1.9
   H2O + UTP -> H+ + Diphosphate + UMP  (cytosol)
   Genes: mazG [SF2796]

91. Ribonucleoside-triphosphate reductase (UTP) (flavodoxin) (RNTR4c2)
   2 Flavodoxin reduced + 2 H+ + UTP -> DUTP + 2 Flavodoxin semi oxidized + H2O  (cytosol)
   Genes: (fldA [SF0609] and fpr [SF4002] and nrdD [SF4252] and nrdG [SF4253]) or (fldB [SF2881] and fpr [SF4002] and nrdD [SF4252] and nrdG [SF4253]) or (fldA [SF0609] and nrdD [SF4252]) or (fldB [SF2881] and nrdD [SF4252])

92. 5'-nucleotidase (dTMP) (NTD5pp), EC 3.1.3.35, 3.1.3.89, 3.1.3.5
   DTMP + H2O -> Phosphate + Thymidine  (periplasm)
   Genes: ushA [SF0425] or aphA [SF4149]

93. 5'-nucleotidase (dAMP) (NTD6pp), EC 3.1.3.5, 3.1.3.89
   DAMP + H2O -> Deoxyadenosine + Phosphate  (periplasm)
   Genes: ushA [SF0425] or aphA [SF4149]

94. 5'-nucleotidase (AMP) (NTD7), EC 3.1.3.5
   AMP + H2O -> Adenosine + Phosphate  (cytosol)
   Genes: surE [SF2767]

95. Adenosine deaminase (ADA), EC 3.5.4.4
   Adenosine + H2O + H+ -> Inosine + Ammonium  (cytosol)
   Genes: add [SF1648]

96. Adenosine kinase (ADNK1), EC 2.7.1.74, 2.7.1.20
   Adenosine + ATP -> ADP + AMP + H+  (cytosol)
   Genes: adk [SF0419]

97. 5'-nucleotidase (AMP) (NTD7pp), EC 3.1.3.5
   AMP + H2O -> Adenosine + Phosphate  (periplasm)
   Genes: ushA [SF0425] or aphA [SF4149]

98. 5'-nucleotidase (dGMP) (NTD8pp), EC 3.1.3.5, 3.1.3.89
   DGMP + H2O -> Deoxyguanosine + Phosphate  (periplasm)
   Genes: ushA [SF0425] or aphA [SF4149]

99. Nicotinate-nucleotide adenylyltransferase (NNATr), EC 2.7.7.18, 2.7.7.1
   ATP + H+ + Nicotinate D-ribonucleotide <-> Deamino-NAD+ + Diphosphate  (cytosol)
   Genes: nadD [SF0642]

100. 5'-nucleotidase (GMP) (NTD9pp), EC 3.1.3.5
   GMP + H2O -> Guanosine + Phosphate  (periplasm)
   Genes: ushA [SF0425] or aphA [SF4149]

101. Nucleoside-triphosphatase (GTP) (NTP3), EC 3.6.1.5, 3.6.5.5, 3.6.1.15, 3.6.5.3, 3.6.5.1, 3.6.5.2, 3.6.5.6, 3.6.5.4
   GTP + H2O -> GDP + H+ + Phosphate  (cytosol)
   Genes: yjeQ [SF4320]

102. Nucleoside-triphosphatase (GTP) (periplasm) (NTP3pp), EC 3.6.1.5, 3.6.5.5, 3.6.1.15, 3.6.5.3, 3.6.5.1, 3.6.5.2, 3.6.5.6, 3.6.5.4
   GTP + H2O -> GDP + H+ + Phosphate  (periplasm)
   Genes: appA [SF0982]

103. Nucleoside triphosphate pyrophosphorylase (gtp) (NTPP2), EC 3.6.1.8, 3.6.1.-, 3.6.1.9
   GTP + H2O -> GMP + H+ + Diphosphate  (cytosol)
   Genes: mutT [SF0096] or mazG [SF2796]

104. Nucleoside triphosphate pyrophosphorylase (atp) (NTPP6), EC 3.6.1.8, 3.6.1.9
   ATP + H2O -> AMP + H+ + Diphosphate  (cytosol)
   Genes: mazG [SF2796]

105. Nucleoside triphosphate tripolyhydrolase (NTPTP2)
   GTP + H2O -> Guanosine + Inorganic triphosphate  (cytosol)
   Genes: SF0152

106. 5'-nucleotidase (XMP) (NTD10pp), EC 3.1.3.5
   H2O + Xanthosine 5'-phosphate -> Phosphate + Xanthosine  (periplasm)
   Genes: ushA [SF0425] or aphA [SF4149]

107. 5'-nucleotidase (IMP) (NTD11pp), EC 3.1.3.5, 3.1.3.99
   H2O + IMP -> Inosine + Phosphate  (periplasm)
   Genes: ushA [SF0425] or aphA [SF4149]

108. 5'-nucleotidase (dIMP) (periplasm) (NTD12pp)
   DIMP C10H12N4O7P + H2O -> Deoxyinosine + Phosphate  (periplasm)
   Genes: ushA [SF0425] or aphA [SF4149]

109. 5'-nucleotidase (dUMP) (NTD1pp), EC 3.1.3.5, 3.1.3.89
   DUMP + H2O -> Deoxyuridine + Phosphate  (periplasm)
   Genes: ushA [SF0425] or aphA [SF4149]

110. 5'-nucleotidase (UMP) (NTD2pp), EC 3.1.3.5
   H2O + UMP -> Phosphate + Uridine  (periplasm)
   Genes: ushA [SF0425] or aphA [SF4149]

111. 5'-nucleotidase (dCMP) (NTD3pp), EC 3.1.3.5, 3.1.3.89
   DCMP + H2O -> Deoxycytidine + Phosphate  (periplasm)
   Genes: ushA [SF0425] or aphA [SF4149]

112. 5'-nucleotidase (CMP) (NTD4), EC 3.1.3.5, 3.1.3.91
   CMP + H2O -> Cytidine + Phosphate  (cytosol)
   Genes: surE [SF2767]

113. Cytidine deaminase (CYTD), EC 3.5.4.5
   Cytidine + H2O + H+ -> Ammonium + Uridine  (cytosol)
   Genes: cdd [SF2228]

114. Cytidine kinase (GTP) (CYTDK2), EC 2.7.1.48, 2.7.1.213
   Cytidine + GTP -> CMP + GDP + H+  (cytosol)
   Genes: udk [SF2130]

115. 5'-nucleotidase (CMP) (NTD4pp), EC 3.1.3.5, 3.1.3.91
   CMP + H2O -> Cytidine + Phosphate  (periplasm)
   Genes: ushA [SF0425] or aphA [SF4149]

116. Ribonucleoside-diphosphate reductase (ADP) (RNDR1), EC 1.17.4.1
   ADP + Reduced thioredoxin -> DADP + H2O + Oxidized thioredoxin  (cytosol)
   Genes: ((nrdA [SF2316] and nrdB [SF2317]) and trxC [SF2644]) or ((nrdA [SF2316] and nrdB [SF2317]) and trxA [SF3854])

117. Deoxyadenylate kinase (DADK_copy1), EC 2.7.4.11, 2.7.4.13, 2.7.4.3
   ATP + DAMP <-> ADP + DADP  (cytosol)
   Genes: adk [SF0419]

118. Nucleoside-diphosphate kinase (ATP:dADP) (NDPK8), EC 2.7.4.6
   ATP + DADP <-> ADP + DATP  (cytosol)
   Genes: adk [SF0419] or ndk [SF2564]

119. DATP amine hydrolysis (spontaneous) (DATPHs)
   DATP + H2O + H+ -> DITP(4-) + Ammonium  (cytosol)
   Genes: none (spontaneous)

120. Nucleoside triphosphate pyrophosphorylase (ditp) (NTPP10), EC 3.6.1.66, 3.6.1.-
   DITP(4-) + H2O -> DIMP C10H12N4O7P + H+ + Diphosphate  (cytosol)
   Genes: yggV [SF2945]

121. 5'-nucleotidase (dIMP) (NTD12)
   DIMP C10H12N4O7P + H2O -> Deoxyinosine + Phosphate  (cytosol)
   Genes: SF2367 or surE [SF2767]

122. Nucleoside triphosphate pyrophosphorylase (datp) (NTPP5), EC 3.6.1.19, 3.6.1.9
   DATP + H2O -> DAMP + H+ + Diphosphate  (cytosol)
   Genes: mazG [SF2796] or ntpA [SF1875]

123. 5'-nucleotidase (dAMP) (NTD6), EC 3.1.3.5, 3.1.3.89
   DAMP + H2O -> Deoxyadenosine + Phosphate  (cytosol)
   Genes: SF2367 or surE [SF2767]

124. Deoxyadenosine deaminase (DADA), EC 3.5.4.4
   Deoxyadenosine + H2O + H+ -> Deoxyinosine + Ammonium  (cytosol)
   Genes: add [SF1648]

125. Ribonucleoside-diphosphate reductase (ADP) (glutaredoxin) (RNDR1b)
   ADP + Glutaredoxin (reduced) -> DADP + Glutaredoxin (oxidized) + H2O  (cytosol)
   Genes: (grxB [SF1070] and (nrdE [SF2703] and nrdF [SF2704])) or (grxC [SF3649] and (nrdE [SF2703] and nrdF [SF2704])) or (ydhD [SF1682] and (nrdE [SF2703] and nrdF [SF2704])) or (grxA [SF0802] and (nrdE [SF2703] and nrdF [SF2704]))

126. Ribonucleoside-diphosphate reductase (GDP) (RNDR2), EC 1.17.4.1
   GDP + Reduced thioredoxin -> DGDP + H2O + Oxidized thioredoxin  (cytosol)
   Genes: ((nrdA [SF2316] and nrdB [SF2317]) and trxA [SF3854]) or ((nrdA [SF2316] and nrdB [SF2317]) and trxC [SF2644])

127. Deoxyguanylate kinase (dGMP:ATP) (DGK1), EC 2.7.4.13, 2.7.4.12, 2.7.4.8
   ATP + DGMP <-> ADP + DGDP  (cytosol)
   Genes: gmk [SF3688]

128. Nucleoside-diphosphate kinase (ATP:dGDP) (NDPK5), EC 2.7.4.6
   ATP + DGDP <-> ADP + DGTP  (cytosol)
   Genes: adk [SF0419] or ndk [SF2564]

129. Nucleoside triphosphate pyrophosphorylase (dgtp) (NTPP1), EC 3.6.1.-, 3.6.1.19, 3.6.1.9
   DGTP + H2O -> DGMP + H+ + Diphosphate  (cytosol)
   Genes: mutT [SF0096] or mazG [SF2796]

130. 5'-nucleotidase (dGMP) (NTD8), EC 3.1.3.5, 3.1.3.89
   DGMP + H2O -> Deoxyguanosine + Phosphate  (cytosol)
   Genes: SF2367 or surE [SF2767]

131. Nucleoside triphosphate tripolyhydrolase (NTPTP1), EC 3.1.5.1
   DGTP + H2O -> Deoxyguanosine + Inorganic triphosphate  (cytosol)
   Genes: SF0152

132. Ribonucleoside-diphosphate reductase (GDP) (glutaredoxin) (RNDR2b)
   GDP + Glutaredoxin (reduced) -> DGDP + Glutaredoxin (oxidized) + H2O  (cytosol)
   Genes: (grxA [SF0802] and (nrdE [SF2703] and nrdF [SF2704])) or (grxC [SF3649] and (nrdE [SF2703] and nrdF [SF2704])) or (grxB [SF1070] and (nrdE [SF2703] and nrdF [SF2704])) or (ydhD [SF1682] and (nrdE [SF2703] and nrdF [SF2704]))

133. Ribonucleoside-diphosphate reductase (UDP) (RNDR4), EC 1.17.4.1
   Reduced thioredoxin + UDP -> DUDP + H2O + Oxidized thioredoxin  (cytosol)
   Genes: ((nrdA [SF2316] and nrdB [SF2317]) and trxA [SF3854]) or ((nrdA [SF2316] and nrdB [SF2317]) and trxC [SF2644])

134. Ribonucleoside-diphosphate reductase (UDP) (glutaredoxin) (RNDR4b)
   Glutaredoxin (reduced) + UDP -> DUDP + Glutaredoxin (oxidized) + H2O  (cytosol)
   Genes: (grxA [SF0802] and (nrdE [SF2703] and nrdF [SF2704])) or (grxB [SF1070] and (nrdE [SF2703] and nrdF [SF2704])) or (grxC [SF3649] and (nrdE [SF2703] and nrdF [SF2704])) or (ydhD [SF1682] and (nrdE [SF2703] and nrdF [SF2704]))

135. Ribonucleoside-triphosphate reductase (ATP) (flavodoxin) (RNTR1c2)
   ATP + 2 Flavodoxin reduced + 2 H+ -> DATP + 2 Flavodoxin semi oxidized + H2O  (cytosol)
   Genes: (fldA [SF0609] and fpr [SF4002] and nrdD [SF4252] and nrdG [SF4253]) or (fldB [SF2881] and fpr [SF4002] and nrdD [SF4252] and nrdG [SF4253]) or (fldA [SF0609] and nrdD [SF4252]) or (fldB [SF2881] and nrdD [SF4252])

136. Ribonucleoside-triphosphate reductase (GTP) (flavodoxin) (RNTR2c2)
   2 Flavodoxin reduced + GTP + 2 H+ -> DGTP + 2 Flavodoxin semi oxidized + H2O  (cytosol)
   Genes: (fldA [SF0609] and fpr [SF4002] and nrdD [SF4252] and nrdG [SF4253]) or (fldB [SF2881] and fpr [SF4002] and nrdD [SF4252] and nrdG [SF4253]) or (fldA [SF0609] and nrdD [SF4252]) or (fldB [SF2881] and nrdD [SF4252])

Genes: cpdB, SF1012, add, yicP, adk, cyaA, nudE, nudF, apt, amn, apaH, lysS, dcd, cdd, gmk, tmk, preA, SF2231, tdk, deoA, deoD, dut, yfaO, udk, cmk, gsk, gpt, hpt, SF2868, ygeT, SF2870, yaaF, SF1011, ydfG, ndk, SF2367, surE, yjjG, ushA, aphA, nadD, yjeQ, appA, mutT, mazG, yggV, SF1466, ntpA, SF0152, dosP, SF1013, udp, SF1015, SF1010, nrdA, nrdB, trxC, trxA, grxB, nrdE, nrdF, grxC, ydhD, grxA, fldA, fpr, nrdD, nrdG, fldB, thyA, pyrH, upp, SF1014, xapA